ADP-L-glycero-beta-D-manno-heptose biosynthesis in Parvibaculum lavamentivorans (strain DS-1 / DSM 13023 / NCIMB 13966)

Class: Nucleotide-sugar biosynthesis

Sub-pathway: ADP-L-glycero-beta-D-manno-heptose from D-glycero-beta-D-manno-heptose 7-phosphate
Step 1 of 4: Bifunctional protein HldE, gene hldE (Plav_1895), UniProt A7HUC7, EC 2.7.1.167, 2.7.7.70
  D-glycero-beta-D-manno-heptose 7-phosphate + ATP = D-glycero-beta-D-manno-heptose 1,7-bisphosphate + ADP + H(+) [RHEA:27473]
  D-glycero-beta-D-manno-heptose 1-phosphate + ATP + H(+) = ADP-D-glycero-beta-D-manno-heptose + diphosphate [RHEA:27465]
  Function: Catalyzes the phosphorylation of D-glycero-D-manno-heptose 7-phosphate at the C-1 position to selectively form D-glycero-beta-D-manno-heptose-1,7-bisphosphate.
  Function: Catalyzes the ADP transfer from ATP to D-glycero-beta-D-manno-heptose 1-phosphate, yielding ADP-D-glycero-beta-D-manno-heptose.
  Evidence for the pathway: by sequence model
Step 3 of 4: Bifunctional protein HldE, gene hldE (Plav_1895), UniProt A7HUC7, EC 2.7.1.167, 2.7.7.70
  D-glycero-beta-D-manno-heptose 7-phosphate + ATP = D-glycero-beta-D-manno-heptose 1,7-bisphosphate + ADP + H(+) [RHEA:27473]
  D-glycero-beta-D-manno-heptose 1-phosphate + ATP + H(+) = ADP-D-glycero-beta-D-manno-heptose + diphosphate [RHEA:27465]
  Function: Catalyzes the phosphorylation of D-glycero-D-manno-heptose 7-phosphate at the C-1 position to selectively form D-glycero-beta-D-manno-heptose-1,7-bisphosphate.
  Function: Catalyzes the ADP transfer from ATP to D-glycero-beta-D-manno-heptose 1-phosphate, yielding ADP-D-glycero-beta-D-manno-heptose.
  Evidence for the pathway: by sequence model
